HutC - Alteromonadales
Alteromonadales, RegPrecise 3

Biological process: Histidine utilization
Effector: cis-Urocanic acid
Regulator family: GntR/Others
Regulator type: Transcription factor
Genomes: Pseudoalteromonas tunicata D2 (2 genes); Alteromonadales bacterium TW-7 (4 genes); Colwellia psychrerythraea 34H (17 genes); Idiomarina loihiensis L2TR (12 genes); Idiomarina baltica OS145 (4 genes); Pseudoalteromonas haloplanktis TAC125 (4 genes); Alteromonas macleodii 'Deep ecotype' (5 genes); Pseudoalteromonas atlantica T6c (5 genes)
Most common sites: ATACTTGTATATACAAGTAT, CGGCTTGTATATACAATACT, AGTATTGTATATACAAGCCG, CCTCTTGTATATACAAGATG, CATCTTGTATATACAAGAGG, CACCTTGTATATACAACAGG

Regulated gene orthologs, most conserved first:
- hutC (Histidine utilization repressor, GntR family): 8 of 8 genomes (PTD2_07449, ATW7_17848, CPS_0910, IL2452, OS145_09063, PSHAa2738, MADE_03128, Patl_1020)
- hutI (Imidazolonepropionase (EC 3.5.2.7)): 8 of 8 genomes (PTD2_07454, ATW7_17853, CPS_0911, IL2453, OS145_09068, PSHAa2737, MADE_03129, Patl_1019)
- hutU (Urocanate hydratase (EC 4.2.1.49)): 7 of 8 genomes (ATW7_17843, CPS_0909, IL2451, OS145_09058, PSHAa2739, MADE_03127, Patl_1021)
- hutH (Histidine ammonia-lyase (EC 4.3.1.3)): 7 of 8 genomes (ATW7_17838, CPS_0908, IL2450, OS145_09053, PSHAa2740, MADE_03126, Patl_1022)
- hisG (ATP phosphoribosyltransferase (EC 2.4.2.17)): 2 of 8 genomes (CPS_3889, IL1834)
- hisD (Histidinol dehydrogenase (EC 1.1.1.23)): 2 of 8 genomes (CPS_3890, IL1835)
- hisC (Histidinol-phosphate aminotransferase (EC 2.6.1.9)): 2 of 8 genomes (CPS_3891, IL1836)
- hisB (Histidinol-phosphatase (EC 3.1.3.15) / Imidazoleglycerol-phosphate dehydratase (EC 4.2.1.19)): 2 of 8 genomes (CPS_3892, IL1837)
- hisH (Imidazole glycerol phosphate synthase amidotransferase subunit (EC 2.4.2.-)): 2 of 8 genomes (CPS_3893, IL1838)
- hisA (Phosphoribosylformimino-5-aminoimidazole carboxamide ribotide isomerase (EC 5.3.1.16)): 2 of 8 genomes (CPS_3894, IL1839)
- hisF (Imidazole glycerol phosphate synthase cyclase subunit (EC 4.1.3.-)): 2 of 8 genomes (CPS_3895, IL1840)
- hisI (Phosphoribosyl-AMP cyclohydrolase (EC 3.5.4.19) / Phosphoribosyl-ATP pyrophosphatase (EC 3.6.1.31)): 2 of 8 genomes (CPS_3896, IL1841)
- hutG2 (Formiminoglutamase (EC 3.5.3.8)): 2 of 8 genomes (MADE_03130, Patl_1018)
- hutX (Amino acid ABC transporter, periplasmic amino acid-binding protein): 1 of 8 genomes (CPS_4933)
- hutW (L-proline glycine betaine ABC transport system permease protein ProW (TC 3.A.1.12.1)): 1 of 8 genomes (CPS_4934)
- hutV (L-proline glycine betaine ABC transport system permease protein ProV (TC 3.A.1.12.1)): 1 of 8 genomes (CPS_4935)
- hutG (N-formylglutamate deformylase (EC 3.5.1.68)): 1 of 8 genomes (CPS_4353)
- hutF (Formiminoglutamic iminohydrolase (EC 3.5.3.13)): 1 of 8 genomes (CPS_4352)
